Pathway figure: Illustration of the Wnt signaling pathways
Paper: Role of Wnt/β-catenin, Wnt/c-Jun N-terminal kinase and Wnt/Ca2+ pathways in cisplatin-induced chemoresistance in ovarian cancer. Lu Huang, et al. Exp Ther Med. 2016 Dec;12(6):3851-3858. PMC5228322, F1
Automatic matches of the figure's words to Homo sapiens gene names (unchecked): RHO, CTNNB1, NLK

Caption: Illustration of the Wnt signaling pathways. (A) Wnt/β-catenin signaling pathway. Wnt ligands bind to Fzd/LRP-5/6, increasing stabilization and accumulation of β-catenin. β-catenin associates with TCF/LEF to control expression of target genes. (B) Wnt/Ca2+signaling pathway. Wnt activates intracellular Ca2+ release and Ca2+-dependent protein kinases, such as CaMKII. TAK1 and NLK interfere with β-catenin/TCF signaling pathway. (C) Wnt/JNK signaling pathway. Receptor stimulation activates DVL, resulting in the activation of Rho family GTPases. Rho triggers c-Jun expression through phosphorylation of JNK. FZD, frizzled; LRP, low-density lipoprotein receptor-related protein-5/6; DVL, dishevelled; GSK3β, glycogen synthase kinase 3β; APC, adenomatous polyposis coli; CK1, casein kinase 1; TCF/LEF, transcription factor/lymphoid enhancer-binding factor; CaMKII, Ca2+/calmodulin-dependent protein kinase II; TAK1, TGF-β-activated kinase 1; NLK, serine/threonine protein kinase NLK; MEK MAPK/ERK kinase; JNK, c-Jun N-terminal kinase.
